stu-10 (WB:WBGene00006295)
GO-CAM causal activity model. Organism: Caenorhabditis elegans.

Annotated activities:
- WBGene00006295 acts causally upstream of or within mitotic cell cycle [PMID 9649522]
- WBGene00006295 acts causally upstream of or within embryo development ending in birth or egg hatching [PMID 9649522]
- WBGene00006295 acts causally upstream of or within establishment of mitotic spindle orientation [PMID 9649522]